Gdap9 (MGI:MGI:1338064)
Organism: Mus musculus
Type: Gene Ontology causal activity model

Annotated activities:
- Gdap9 acts causally upstream of or within response to retinoic acid [PMID 10217254]